alpha-Linolenic acid metabolism
KEGG reference pathway map00592
Class: Metabolism > Lipid metabolism

Jasmonic acid biosynthesis (module M00113)
Step 1: (9Z,12Z,15Z)-Octadecatrienoic acid => 13(S)-HPOT. Reaction R07869: (9Z,12Z,15Z)-Octadecatrienoic acid + Oxygen <=> 13(S)-HPOT [EC 1.13.11.12]. Catalysed by lipoxygenase (LOX2S, K00454). Genes: Arabidopsis LOX3, LOX6, LOX4, LOX2.
Step 2: 13(S)-HPOT => (9Z,15Z)-(13S)-12,13-Epoxyoctadeca-9,11,15-trienoic acid. Reaction R07863: 13(S)-HPOT <=> (9Z,15Z)-(13S)-12,13-Epoxyoctadeca-9,11,15-trienoic acid + H2O [EC 4.2.1.92]. Catalysed by hydroperoxide dehydratase (AOS, CYP74A, K01723). Genes: Arabidopsis AOS.
Step 3: Reaction R03402: (9Z,15Z)-(13S)-12,13-Epoxyoctadeca-9,11,15-trienoic acid <=> (9S,13S,15Z)-12-Oxophyto-10,15-dienoate [EC 5.3.99.6]. Catalysed by allene oxide cyclase (AOC, K10525). Genes: Arabidopsis AOC4, AOC1, AOC2, AOC3.
Step 4: (9S,13S,15Z)-12-Oxophyto-10,15-dienoate => (9S,13S,15Z)-12-Oxo-10,11-dihydrophyto-15-enoate. Reaction R03401: (9S,13S,15Z)-12-Oxo-10,11-dihydrophyto-15-enoate + NADP+ <=> (9S,13S,15Z)-12-Oxophyto-10,15-dienoate + NADPH + H+ [EC 1.3.1.42]. Catalysed by 12-oxophytodienoic acid reductase (OPR, K05894). Genes: Arabidopsis AT1G09400, AT1G18020, OPR1, OPR2, OPR3.
Step 5: (9S,13S,15Z)-12-Oxo-10,11-dihydrophyto-15-enoate => OPC8-CoA. Reaction R07887: ATP + (9S,13S,15Z)-12-Oxo-10,11-dihydrophyto-15-enoate + CoA <=> AMP + Diphosphate + OPC8-CoA [EC 6.2.1.-]. Catalysed by OPC-8:0 CoA ligase 1 (OPCL1, K10526). Genes: Arabidopsis AT1G20480, AT1G20490, AT1G20500, OPCL1, 4CL8.
Step 6: OPC8-CoA => trans-2-Enoyl-OPC8-CoA. Reaction R07888: OPC8-CoA + FAD <=> trans-2-Enoyl-OPC8-CoA + FADH2 [EC 1.3.3.6]. Catalysed by acyl-CoA oxidase (ACOX1_3, POX1, K00232). Genes: human ACOX1, ACOX3; budding yeast POX1; Arabidopsis ACX3, ACX6, ACX5, AT3G06690, ACX4, ACX1, ACX2.
Step 7: trans-2-Enoyl-OPC8-CoA => 3-Oxo-OPC8-CoA. Reaction R07889: 3-Hydroxy-OPC8-CoA <=> trans-2-Enoyl-OPC8-CoA + H2O [EC 4.2.1.17, 4.2.1.74]. Catalysed by enoyl-CoA hydratase/3-hydroxyacyl-CoA dehydrogenase (MFP2, K10527). Genes: Arabidopsis MFP2, AIM1. Alternatively: Reaction R07890: 3-Hydroxy-OPC8-CoA + NAD+ <=> 3-Oxo-OPC8-CoA + NADH + H+ [EC 1.1.1.211, 1.1.1.35]. Catalysed by enoyl-CoA hydratase/3-hydroxyacyl-CoA dehydrogenase (MFP2, K10527). Genes: Arabidopsis MFP2, AIM1.
Step 8: 3-Oxo-OPC8-CoA => OPC6-CoA. Reaction R07891: OPC6-CoA + Acetyl-CoA <=> CoA + 3-Oxo-OPC8-CoA [EC 2.3.1.16]. Catalysed by acetyl-CoA acyltransferase (fadA, fadI, K00632); acetyl-CoA acyltransferase 1 (ACAA1, POT1, K07513). Genes: human ACAA1; budding yeast POT1; Arabidopsis PKT4, PKT3, KAT5; E. coli fadI, fadA.
Step 9: OPC6-CoA => trans-2-Enoyl-OPC6-CoA. Reaction R07892: OPC6-CoA + FAD <=> trans-2-Enoyl-OPC6-CoA + FADH2 [EC 1.3.3.6]. Catalysed by acyl-CoA oxidase (ACOX1_3, POX1, K00232). Genes: human ACOX1, ACOX3; budding yeast POX1; Arabidopsis ACX3, ACX6, ACX5, AT3G06690, ACX4, ACX1, ACX2.
Step 10: trans-2-Enoyl-OPC6-CoA => 3-Oxo-OPC6-CoA. Reaction R07893: 3-Hydroxy-OPC6-CoA <=> trans-2-Enoyl-OPC6-CoA + H2O [EC 4.2.1.17, 4.2.1.74]. Catalysed by enoyl-CoA hydratase/3-hydroxyacyl-CoA dehydrogenase (MFP2, K10527). Genes: Arabidopsis MFP2, AIM1. Alternatively: Reaction R07894: 3-Hydroxy-OPC6-CoA + NAD+ <=> 3-Oxo-OPC6-CoA + NADH + H+ [EC 1.1.1.211, 1.1.1.35]. Catalysed by enoyl-CoA hydratase/3-hydroxyacyl-CoA dehydrogenase (MFP2, K10527). Genes: Arabidopsis MFP2, AIM1.
Step 11: 3-Oxo-OPC6-CoA => OPC4-CoA. Reaction R07895: OPC4-CoA + Acetyl-CoA <=> CoA + 3-Oxo-OPC6-CoA [EC 2.3.1.16]. Catalysed by acetyl-CoA acyltransferase (fadA, fadI, K00632); acetyl-CoA acyltransferase 1 (ACAA1, POT1, K07513). Genes: human ACAA1; budding yeast POT1; Arabidopsis PKT4, PKT3, KAT5; E. coli fadI, fadA.
Step 12: OPC4-CoA => trans-2-Enoyl-OPC4-CoA. Reaction R07896: OPC4-CoA + FAD <=> trans-2-Enoyl-OPC4-CoA + FADH2 [EC 1.3.3.6]. Catalysed by acyl-CoA oxidase (ACOX1_3, POX1, K00232). Genes: human ACOX1, ACOX3; budding yeast POX1; Arabidopsis ACX3, ACX6, ACX5, AT3G06690, ACX4, ACX1, ACX2.
Step 13: trans-2-Enoyl-OPC4-CoA => 3-Oxo-OPC4-CoA. Reaction R07897: 3-Hydroxy-OPC4-CoA <=> trans-2-Enoyl-OPC4-CoA + H2O [EC 4.2.1.17, 4.2.1.74]. Catalysed by enoyl-CoA hydratase/3-hydroxyacyl-CoA dehydrogenase (MFP2, K10527). Genes: Arabidopsis MFP2, AIM1. Alternatively: Reaction R07898: 3-Hydroxy-OPC4-CoA + NAD+ <=> 3-Oxo-OPC4-CoA + NADH + H+ [EC 1.1.1.211, 1.1.1.35]. Catalysed by enoyl-CoA hydratase/3-hydroxyacyl-CoA dehydrogenase (MFP2, K10527). Genes: Arabidopsis MFP2, AIM1.
Step 14: 3-Oxo-OPC4-CoA => (+)-7-Isojasmonic acid CoA. Reaction R07899: (+)-7-Isojasmonic acid CoA + Acetyl-CoA <=> CoA + 3-Oxo-OPC4-CoA [EC 2.3.1.16]. Catalysed by acetyl-CoA acyltransferase (fadA, fadI, K00632); acetyl-CoA acyltransferase 1 (ACAA1, POT1, K07513). Genes: human ACAA1; budding yeast POT1; Arabidopsis PKT4, PKT3, KAT5; E. coli fadI, fadA.
Step 15: (+)-7-Isojasmonic acid CoA => (+)-7-Isojasmonic acid. Reaction R07902: (+)-7-Isojasmonic acid CoA + H2O <=> CoA + (+)-7-Isojasmonic acid [EC 3.2.1.-].

Further reactions
* (9Z,12Z,15Z)-Octadecatrienoic acid => Stearidonic acid. Reaction R07861: (9Z,12Z,15Z)-Octadecatrienoic acid + Reduced acceptor + Oxygen <=> Stearidonic acid + Acceptor + 2 H2O [EC 1.14.19.-]. Catalysed by acyl-CoA 6-desaturase (Delta-6 desaturase) (FADS2, K10226). Genes: human FADS2.
* (9Z,12Z,15Z)-Octadecatrienoic acid => 9(S)-HPOT. Reaction R07864: (9Z,12Z,15Z)-Octadecatrienoic acid + Oxygen <=> 9(S)-HPOT [EC 1.13.11.12]. Catalysed by lipoxygenase (LOX2S, K00454). Genes: Arabidopsis LOX3, LOX6, LOX4, LOX2.
* 9(S)-HPOT => 9,10-EOT. Reaction R07865: 9(S)-HPOT <=> 9,10-EOT + H2O [EC 4.2.1.92]. Catalysed by hydroperoxide dehydratase (AOS, CYP74A, K01723). Genes: Arabidopsis AOS.
* Reaction R07866: 9,10-EOT <=> 10-OPDA. Non-enzymatic.
* 9(S)-HPOT => Colnelenic acid. Reaction R07867: 9(S)-HPOT <=> Colnelenic acid + H2O [EC 4.2.1.121]. Enzyme: colneleate synthase.
* 9(S)-HPOT => 3,6-Nonadienal + 9-Oxononanoic acid. Reaction R07868: 9(S)-HPOT <=> 9-Oxononanoic acid + 3,6-Nonadienal. Catalysed by hydroperoxide lyase (HPL, CYP74B24, K10528).
* (9Z,12Z,15Z)-Octadecatrienoic acid => 2(R)-HPOT. Reaction R12775: (9Z,12Z,15Z)-Octadecatrienoic acid + Oxygen <=> 2(R)-HPOT [EC 1.13.11.92]. Catalysed by fatty acid alpha-dioxygenase (DOX, K10529). Genes: Arabidopsis ALPHA_DOX2, DOX1.
* 13(S)-HPOT => 3-Hexenal + 12-Oxo-9(Z)-dodecenoic acid. Reaction R07870: 13(S)-HPOT <=> 12-Oxo-9(Z)-dodecenoic acid + 3-Hexenal. Catalysed by hydroperoxide lyase (HPL, CYP74B24, K10528).
* Reaction R07872: 12-Oxo-9(Z)-dodecenoic acid <=> Traumatin [EC 5.3.3.-].
* 3-Hexenal => 3-Hexenol. Reaction R10783: 3-Hexenal + NADH + H+ <=> 3-Hexenol + NAD+ [EC 1.1.1.1]. Catalysed by alcohol dehydrogenase class-P (ADH1, K18857). Genes: Arabidopsis AT1G32780, AT1G64710, ADH1, AT5G24760.
* 3-Hexenol => (3Z)-Hex-3-en-1-yl acetate. Reaction R09631: Acetyl-CoA + 3-Hexenol <=> (3Z)-Hex-3-en-1-yl acetate + CoA [EC 2.3.1.195]. Catalysed by (Z)-3-hexen-1-ol acetyltransferase (CHAT, K18858). Genes: Arabidopsis CHAT.
* (9Z,15Z)-(13S)-12,13-Epoxyoctadeca-9,11,15-trienoic acid => 9-Hydroxy-12-oxo-10(E),15(Z)-octadecadienoic acid. Reaction R12140: (9Z,15Z)-(13S)-12,13-Epoxyoctadeca-9,11,15-trienoic acid + H2O <=> 9-Hydroxy-12-oxo-10(E),15(Z)-octadecadienoic acid. Non-enzymatic.
* 9-Hydroxy-12-oxo-10(E),15(Z)-octadecadienoic acid => 9-Hydroxy-12-oxo-15(Z)-octadecenoic acid. Reaction R12141: 9-Hydroxy-12-oxo-10(E),15(Z)-octadecadienoic acid + NADPH + H+ <=> 9-Hydroxy-12-oxo-15(Z)-octadecenoic acid + NADP+ [EC 1.3.1.-]. Catalysed by chloroplastic oxoene reductase (CEQORH, K00224). Genes: Arabidopsis AT4G13010.
* (-)-Jasmonic acid => Methyl jasmonate. Reaction R05759: S-Adenosyl-L-methionine + (-)-Jasmonic acid <=> S-Adenosyl-L-homocysteine + Methyl jasmonate [EC 2.1.1.141]. Catalysed by jasmonate O-methyltransferase (K08241). Genes: Arabidopsis JMT.
* Phosphatidylcholine => (9Z,12Z,15Z)-Octadecatrienoic acid. Reaction R07859: Phosphatidylcholine + H2O <=> 1-Acyl-sn-glycero-3-phosphocholine + (9Z,12Z,15Z)-Octadecatrienoic acid [EC 3.1.1.4]. Catalysed by secretory phospholipase A2 (PLA2G, SPLA2, K01047); phospholipase A1/A2 (pldA, K01058); phospholipase B1, membrane-associated (PLB1, PLB, K14621); TAG lipase / steryl ester hydrolase / phospholipase A2 / LPA acyltransferase (TGL4, K14674); cytosolic phospholipase A2 (PLA2G4, CPLA2, K16342); calcium-independent phospholipase A2 (PLA2G6, IPLA2, K16343); HRAS-like suppressor 3 (PLA2G16, K16817). Genes: human PLA2G10BP, PLA2G2D, PLA2G2E, PLA2G2C, PLA2G3, PLA2G1B, PLA2G2A, PLA2G5, PLA2G2F, PLA2G12A, PLA2G10, PLA2G12B, PLB1, PLA2G4B, PLA2G4E, PLA2G4F, PLA2G4D, PLA2G4A, PLA2G4C, JMJD7-PLA2G4B, PLA2G6, PLAAT3, PLAAT2; budding yeast TGL4, TGL5; Arabidopsis PLA2-ALPHA, SDP1-LIKE, SDP1; E. coli pldA.
* Phosphatidylcholine => (9Z,12Z,15Z)-Octadecatrienoic acid. Reaction R07860: Phosphatidylcholine + H2O <=> 2-Acyl-sn-glycero-3-phosphocholine + (9Z,12Z,15Z)-Octadecatrienoic acid [EC 3.1.1.32]. Catalysed by phospholipase A1/A2 (pldA, K01058); cGAMP-activated phospholipase (capV, K06900); HRAS-like suppressor 3 (PLA2G16, K16817); phospholipase A1 (DAD1, K16818); phospholipase A1 (LCAT3, K22389). Genes: human PLAAT3, PLAAT2; Arabidopsis DAD1, LCAT3, AT4G19860; E. coli pldA.
* Dimethylallyl diphosphate => Chrysanthemyl diphosphate. Reaction R08948: 2 Dimethylallyl diphosphate <=> Diphosphate + Chrysanthemyl diphosphate [EC 2.5.1.67]. Catalysed by chrysanthemyl/lavandulyl diphosphate synthase / chrysanthemol synthase (CDS, FDS-5, K29095).
* Chrysanthemyl diphosphate => Chrysanthemol. Reaction R13653: Chrysanthemyl diphosphate + H2O <=> Chrysanthemol + Diphosphate [EC 3.1.7.-]. Catalysed by chrysanthemyl/lavandulyl diphosphate synthase / chrysanthemol synthase (CDS, FDS-5, K29095).
* Reaction R13652: Chrysanthemol <=> 10-Carboxychrysanthemol.
* 10-Carboxychrysanthemol => 10-Carboxychrysanthemal. Reaction R13660: 10-Carboxychrysanthemol + NAD+ <=> 10-Carboxychrysanthemal + NADH + H+.
* 10-Carboxychrysanthemal => 10-Carboxychrysanthemic acid. Reaction R13661: 10-Carboxychrysanthemal + NAD+ + H2O <=> 10-Carboxychrysanthemic acid + NADH + H+.
* Reaction R13659: 10-Carboxychrysanthemic acid <=> Pyrethric acid. Catalysed by 10-carboxychrysanthemic acid 10-methyltransferase (CCMT, K29099).
* 10-Carboxychrysanthemal => 10-Carboxychrysanthemic acid. Reaction R13662: 10-Carboxychrysanthemal + NADP+ + H2O <=> 10-Carboxychrysanthemic acid + NADPH + H+.
* Chrysanthemol => Chrysanthemal. Reaction R13654: Chrysanthemol + NAD+ <=> Chrysanthemal + NADH + H+ [EC 1.1.1.-]. Catalysed by chrysanthemol dehydrogenase (ADH2, K29097).
* Chrysanthemal => Chrysanthemic acid. Reaction R13655: Chrysanthemal + NAD+ + H2O <=> Chrysanthemic acid + NADH + H+.
* Chrysanthemal => Chrysanthemic acid. Reaction R13656: Chrysanthemal + NADP+ + H2O <=> Chrysanthemic acid + NADPH + H+.
* Reaction R13649: Jasmone <=> (Z,S)-Jasmolone. Catalysed by jasmone hydroxylase (CYP71AT148, JMH, K29093).
* Reaction R13650: (Z,S)-Jasmolone <=> Pyrethrolone.
* Chrysanthemoyl-CoA + (Z,S)-Jasmolone => Jasmolin I. Reaction R13664: (Z,S)-Jasmolone + Chrysanthemoyl-CoA <=> Jasmolin I.
* Pyrethroyl-CoA + (Z,S)-Jasmolone => Jasmolin II. Reaction R13667: (Z,S)-Jasmolone + Pyrethroyl-CoA <=> Jasmolin II.
* Chrysanthemoyl-CoA + (Z,S)-Cinerolone => Cinerin I. Reaction R13665: (Z,S)-Cinerolone + Chrysanthemoyl-CoA <=> Cinerin I.

Other orthologs on the map
* pyrethrolone synthase (CYP82Q3, PYS, K29094)
* chrysanthemol 10-hydroxylase (CYP71BZ1, CHH, K29096)
* chrysanthemal dehydrogenase (ALDH1, K29098) [EC 1.2.1.-]
* GDSL lipase (GLIP, K29100)

Other compounds on the map
* Pyrethrin I (C07594)
* Cinerin II (C09846)
* Pyrethrin II (C09894)
* Traumatic acid (C16308)
* 13(S)-HOT (C16316)
* (+)-7-Isomethyljasmonate (C16318)
* Etherolenic acid (C16319)
* 9(S)-HOT (C16326)
* 2(R)-HOT (C16342)
* Heptadecatrienal (C16343)
* Norlinolenic acid (C16344)
* Volicitin (C16345)
* 17-Hydroxylinolenic acid (C16346)
* iso-12-OPDA (C23138)
* 3,7-Didehydrojasmonate (C23139)

Modules
* Jasmonic acid biosynthesis (M00113)

Cross-references
* GO: 0036109

References
* Schilmiller AL et al. Functional diversification of acyl-coenzyme A oxidases in jasmonic acid biosynthesis and action. Plant Physiol 143:812-24 (2007) doi:10.1104/pp.106.092916
* Cruz Castillo M et al. Gene-specific involvement of beta-oxidation in wound-activated responses in Arabidopsis. Plant Physiol 135:85-94 (2004) doi:10.1104/pp.104.039925
* Truman W et al. Arabidopsis systemic immunity uses conserved defense signaling pathways and is mediated by jasmonates. Proc Natl Acad Sci U S A 104:1075-80 (2007) doi:10.1073/pnas.0605423104
* Kuroda H et al. Identification and functional analyses of two cDNAs that encode fatty acid 9-/13-hydroperoxide lyase (CYP74C) in rice. Biosci Biotechnol Biochem 69:1545-54 (2005) doi:10.1271/bbb.69.1545
* Hamberg M. Hidden stereospecificity in the biosynthesis of divinyl ether fatty acids. FEBS J 272:736-43 (2005) doi:10.1111/j.1742-4658.2004.04510.x
* Hamberg M et al. Activation of the fatty acid alpha-dioxygenase pathway during bacterial infection of tobacco leaves. Formation of oxylipins protecting against cell death. J Biol Chem 278:51796-805 (2003) doi:10.1074/jbc.M310514200
* Creelman RA and Mulpuri R. The Oxylipin Pathway in Arabidopsis The Arabidopsis Book 1:e0012 (2002) doi:10.1199/tab.0012
* PubMed ids linked to this entry: 14522973, 15141068, 15670154, 16116284, 17172287, 17215350
